20S proteasome subunit beta 5
KEGG ortholog K02737
Symbol: PSMB5
EC: 3.4.25.1

Pathways:
- Proteasome (map03050)
- Alzheimer disease (map05010)
- Parkinson disease (map05012)
- Amyotrophic lateral sclerosis (map05014)
- Huntington disease (map05016)
- Spinocerebellar ataxia (map05017)
- Prion disease (map05020)
- Pathways of neurodegeneration - multiple diseases (map05022)

Functional classification:
- KEGG Orthology (KO) > Brite Hierarchies > Protein families: metabolism > Peptidases and inhibitors
- KEGG Orthology (KO) > Brite Hierarchies > Protein families: genetic information processing > Proteasome
- Enzymes > 3. Hydrolases > 3.4  Acting on peptide bonds (peptidases) > 3.4.25  Threonine endopeptidases > 3.4.25.1  proteasome endopeptidase complex
- Peptidases and inhibitors > Threonine peptidases > Family T1: proteasome family
- Proteasome > Eukaryotic proteasome > Core particles (20S proteasome) > beta type subunits

Genes in model organisms:
- Homo sapiens (human): PSMB5
- Mus musculus (house mouse): Psmb5
- Drosophila melanogaster (fruit fly): Prosbeta5, Prosbeta5R2, Prosbeta5R1
- Caenorhabditis elegans (nematode): pbs-5
- Saccharomyces cerevisiae (budding yeast): PRE2
- Arabidopsis thaliana (thale cress): PBE1, AT3G26340
- Rattus norvegicus (rat): Psmb5
- Danio rerio (zebrafish): psmb5
- Schizosaccharomyces pombe (fission yeast): pts1
- Oryza sativa japonica (Japanese rice): 4340166

Cross-references:
- COG: COG0638

References:
- Oerlemans R et al. Molecular basis of bortezomib resistance: proteasome subunit beta5 (PSMB5) gene mutation and overexpression of PSMB5 protein. Blood 112:2489-99 (2008) doi:10.1182/blood-2007-08-104950
- Akiyama K et al. cDNA cloning and interferon gamma down-regulation of proteasomal subunits X and Y. Science 265:1231-4 (1994) PMID:8066462
